Regulon: LexA regulon
Organism: Burkholderia pseudomallei K96243
Source: RegPrecise 3
Regulator type: Transcription factor
Regulation mode: repressor
Size: 9 genes in 7 operons
Method: comparative genomics reconstruction; positions are relative to the first gene's start codon
Biological process: SOS response
Effector: DNA damage
Regulator family: LexA
Regulator locus tag: BPSL1840
Regulog: LexA - Burkholderia

Regulated operons:
Operon PF04055
  Site: TACTGTATGTTTATACAGTA at -67 (score 6.3)
  PF04055 (BPSL2495): DNA repair photolyase
Operon PF10616-PF00589
  Site: TACTGTATATTCGTACAGTA at 10 (score 6.2)
  PF10616 (BPSS0003): Protein of unknown function DUF2471
  PF00589 (BPSS0002): Predicted integrase/recombinase
Operon uvrA
  Site: AGCTGTATAAATATCCAGTA at -143 (score 5.6)
  uvrA (BPSS0058): Excinuclease ABC subunit A
Operon recA-recX
  Site: CACTGTTTTTTTATACAGTG at -108 (score 6)
  recA (BPSL0776): Recombinase A
  recX (BPSL0777): Regulatory protein RecX
Operon lexA
  Sites: TACTGTATAAAAATACAGCT at -45 (score 5.9); CACTGTCTATCCATACAGTC at -25 (score 5.6)
  lexA (BPSL1840): SOS-response repressor and protease LexA (EC 3.4.21.88)
Operon BPSS1334
  Site: TACTGTATTTATGTCCAGTG at -29 (score 5.7)
  BPSS1334: Conserved hypothetical protein
Operon dinB
  Site: CACTGTGTTTTTGTACAGTA at -28 (score 5.9)
  dinB (BPSL2306): DNA polymerase IV (EC 2.7.7.7)
